Curated chemical-gene interactions, Comparative Toxicogenomics Database
Organism: Homo sapiens

Interactions in context:
- the compound binds to and results in decreased activity of EDNRA protein (PMID 16219361)

Compound: N-(2-acetyl-4,6-dimethylphenyl)-3-(3,4-dimethylisoxazol-5-ylsulfamoyl)thiophene-2-carboxamide (MeSH C485107)
